# efeU

Organism: Escherichia coli K-12 MG1655
Source: RegulonDB 14.5
Location: 1081356-1082185, forward strand
Promoter sequences: the transcription start is the capital letter

Genes in order:
1. efeU (b4490): inactive ferrous iron permease EfeU

Transcription units:
- efeU, from promoter efeUp (sigma70), start -49 from efeU, sequence ttataaacattccgcttgtgtttttctttgccgtaatgataatcgctatcactgcgatttActtttctttgcatagattga; repressed by CpxR-phosphorylated. Weak evidence.
